probable glucitol transport protein GutA
KEGG ortholog K16248
Symbol: gutA, gutP

[Genes in model organisms]
- Bacillus subtilis subsp. subtilis 168: gutP
